POMP: pathway-derived functional interactions
Reactome functional interaction network. Organism: Homo sapiens.

- POMP is functionally linked, without direction, to [same complex, shared input] PSMA1, PSMA2, PSMA3, PSMA4, PSMA5, PSMA6, PSMA7, PSMB1, PSMB10, PSMB11, PSMB2, PSMB3, PSMB4, PSMB5, PSMB6, PSMB7, PSMB8, PSMB9, PSMG1, PSMG2.
- POMP is functionally linked, without direction, to [shared input] PSMG3, PSMG4.